WHRN: pathway-derived functional interactions
Reactome functional interaction network. Organism: Homo sapiens.

WHRN is acted on by [activation] OTOG, OTOGL, STRC.
WHRN is functionally linked, without direction, to [same complex] CAPZA1, CAPZA2, CAPZB, CASK, CDH23, CIB2, CLIC5, EPB41L1, EPB41L3, EPS8, EPS8L2, ESPN, ESPNL, EZR, FSCN2, GRXCR1, GRXCR2, GSN, LHFPL5, MPP1, MSN, MYH9, MYO15A, MYO1C, MYO3A, MYO3B, MYO7A, PCDH15, PJVK, PLS1, RDX, RIPOR2, SPTAN1, SPTBN1, TMC1, TMC2, TMIE, TPRN, TRIOBP, TWF1, TWF2, USH1C, USH1G, XIRP2.